# ATP:hygromycin-B 7''-O-phosphotransferase
KEGG reaction R03770

## Equation
ATP + Hygromycin B <=> ADP + 7''-O-Phosphohygromycin

## Compounds
  ATP (C00002, C10H16N5O13P3)
  ADP (C00008, C10H15N5O10P2)
  Hygromycin B (C01925, C20H37N3O13)
  7''-O-Phosphohygromycin (C03368, C20H38N3O16P)

## Substrate-product pairs
  ATP / ADP (RC00002)
  Hygromycin B / 7''-O-Phosphohygromycin (RC00017)

## Enzymes
  hygromycin-B 7''-O-kinase (EC 2.7.1.119)

## Cross-references
  RHEA: 23391
